glycosyltransferase WbpY (wbpY, PA5448)

Organism: Pseudomonas aeruginosa PAO1
Location: Cytoplasmic
General function: lipopolysaccharide biosynthetic process, biosynthetic process, O antigen biosynthetic process
Specific function: transferase activity, transferring glycosyl groups, transferase activity, transferring glycosyl groups